MNXR179010: TRANS-RXNAVI-27596.ce

Reaction: PMF (MNXM01) [side 1] + Polysaccharide (MNXM77759) [side 2] = PMF (MNXM01) [side 2] + Polysaccharide (MNXM77759) [side 1]
Mass and charge balanced. Transport between compartments.

The same reaction in each source database:
- ModelSEED rxn29825 (TRANS-RXNAVI-27596.ce): H+ [inside] + Polysaccharides [outside] = H+ [outside] + Polysaccharides [inside]
